Pathway: GMP biosynthesis
Organism: Listeria monocytogenes serotype 4b (strain F2365)

Class: Purine metabolism

Sub-pathway: GMP from XMP (L-Gln route)
Step 1 of 1: GMP synthase [glutamine-hydrolyzing], gene guaA (LMOf2365_1110), UniProt Q720X7, EC 6.3.5.2
  XMP + L-glutamine + ATP + H2O = GMP + L-glutamate + AMP + diphosphate + 2 H(+) [RHEA:11680]
  Function: Catalyzes the synthesis of GMP from XMP.
  Evidence for the pathway: by sequence model
